# slc39
Organism: Homo sapiens
Source: Surfaceome, functional category of intercellular communication
Parent category: transporter

Members (8):
1. SLC39A10, SLC39A12, SLC39A2, SLC39A4, SLC39A5, SLC39A6, SLC39A8, SLC39A9